Dibasic sodium phosphate hydrate (JP18)
KEGG drug D06389
Also called: Sodium phosphate, dibasic, dodecahydrate; Phosphoric acid, disodiumsalt, dodecahydrate

Properties:
  Formula: HPO4. 12H2O. 2Na
  Exact mass: 358.0676
  Mol weight: 358.14

Efficacy:
  Laxative

Classification:
  Anatomical Therapeutic Chemical (ATC) classification > A ALIMENTARY TRACT AND METABOLISM > A06 DRUGS FOR CONSTIPATION > A06A DRUGS FOR CONSTIPATION > A06AD Osmotically acting laxatives > A06AD17 Sodium phosphate
  Anatomical Therapeutic Chemical (ATC) classification > A ALIMENTARY TRACT AND METABOLISM > A06 DRUGS FOR CONSTIPATION > A06A DRUGS FOR CONSTIPATION > A06AG Enemas > A06AG01 Sodium phosphate
  Anatomical Therapeutic Chemical (ATC) classification > B BLOOD AND BLOOD FORMING ORGANS > B05 BLOOD SUBSTITUTES AND PERFUSION SOLUTIONS > B05X I.V. SOLUTION ADDITIVES > B05XA Electrolyte solutions > B05XA09 Sodium phosphate
  Anatomical Therapeutic Chemical (ATC) classification > V VARIOUS > V03 ALL OTHER THERAPEUTIC PRODUCTS > V03A ALL OTHER THERAPEUTIC PRODUCTS > V03AG Drugs for treatment of hypercalcemia > V03AG05 Sodium phosphate
  Classification of Japanese OTC drugs > Agents for ophthalmologic use > 65 Artificial tear
  Drugs listed in the Japanese Pharmacopoeia > Chemicals

Comment:
  ATC code: A06AD17 A06AG01 B05XA09 V03AG05
  Chemical structure group: DG00077
  Product (mixture): D04113<JP> D07703<JP>

Cross-references:
  CAS: 10039-32-4
  PubChem: 47208046
  LigandBox: D06389
  NIKKAJI: J1.623.103G
